MNXR206404: reaction in the MetaNetX namespace

Reaction: hexadecanoate (MNXM108) + [3-[2,3-Dihydroxypropoxy(hydroxy)phosphoryl]oxy-2-hydroxypropyl] hexadecanoate (MNXM1505505) + H(+) (MNXM1) = dipalmitoyl phosphatidylglycerol (MNXM734041) + H2O (WATER)
Mass and charge balanced.
Compounds:
- hexadecanoate (MNXM108; chebi:7896), C16H31O2, charge -1, SMILES CCCCCCCCCCCCCCCC(=O)[O-]
- [3-[2,3-Dihydroxypropoxy(hydroxy)phosphoryl]oxy-2-hydroxypropyl] hexadecanoate (MNXM1505505; hmdb:HMDB0242118), C22H45O9P, charge 0, SMILES CCCCCCCCCCCCCCCC(=O)OCC(O)COP(=O)(O)OCC(O)CO
- H(+) (MNXM1; mnx:PROTON), H, charge 1, SMILES [H+]
- dipalmitoyl phosphatidylglycerol (MNXM734041; chebi:60724), C38H75O10P, charge 0, SMILES CCCCCCCCCCCCCCCC(=O)OCC(COP(=O)(O)OCC(O)CO)OC(=O)CCCCCCCCCCCCCCC
- H2O (WATER; mnx:WATER), H2O, charge 0, SMILES [H]O[H]

The same reaction in each source database:
- VMH PLIPA2G160: Water + Phosphatidylglycerol (dihexadecanoyl, n-C16:0) => h + Hexadecanoate (n-C16:0) + 1-Acyl-sn-glycero-3-phosphoglycerol (n-C16:0)
